ERK cascade ( NGF signaling pathway )

Organism: Homo sapiens
Source: INOH (Pathway Commons 12) MI0029722

References, PMID: 11399424

Steps in order:

Reaction 1: Phosphorylation
Inputs: MEK1/2(MKK1/2)
Outputs: MEK1/2(MKK1/2)_p {phosphorylated}
Location: cytosol
Catalysed by: Raf_act
Where:
  MEK1/2(MKK1/2): family of Homo sapiens MAP2K2, MAP2K1; Caenorhabditis elegans mek-2; Drosophila melanogaster Dsor1
  MEK1/2(MKK1/2)_p: family of Homo sapiens MAP2K2, MAP2K1; Caenorhabditis elegans mek-2; Drosophila melanogaster Dsor1
  Raf_act: family of Homo sapiens RAF1, BRAF, ARAF; Caenorhabditis elegans lin-45; Drosophila melanogaster Raf
Leads to: step 2

Reaction 2: Phosphorylation
Inputs: ERK1/2
Outputs: ERK1/2_p {phosphorylated}
Location: cytosol
Catalysed by: MEK1/2(MKK1/2)_p {phosphorylated}
Where:
  ERK1/2: family of Homo sapiens MAPK3, MAPK1; Caenorhabditis elegans mpk-1; Drosophila melanogaster rl
  ERK1/2_p: family of Homo sapiens MAPK3, MAPK1; Caenorhabditis elegans mpk-1; Drosophila melanogaster rl
Leads to: step 3

Reaction 3: Translocation
Inputs: ERK1/2_p {phosphorylated} [cytosol]
Outputs: ERK1/2_p {phosphorylated} [nucleus]
Leads to: step 4

Reaction 4: Phosphorylation
Inputs: ELK-1
Outputs: ELK-1_p {phosphorylated}
Location: nucleus
Catalysed by: ERK1/2_p {phosphorylated}
Where:
  ELK-1: any of ELK1
  ELK-1_p: any of ELK1

Genes (8): ARAF, BRAF, ELK1, MAP2K1, MAP2K2, MAPK1, MAPK3, RAF1
Caenorhabditis elegans genes: lin-45, mek-2, mpk-1
Drosophila melanogaster genes: Dsor1, Raf, rl